ZFP91 (Homo sapiens): relations recorded in Comparative Toxicogenomics Database
Gene-to-gene relations here were derived automatically, often by joining two papers through a shared chemical. They need not mean that one gene acts on the other.

ZFP91 changes the state of RIPK1 [PMID 34942311]; RIPK3 [PMID 34942311].
ZFP91 has its expression controlled by INS [PMID 28628672].
ZFP91 is affected by 17beta-estradiol [PMID 22574217]; 2,3,7,8-tetrachlorodibenzodioxine [PMID 21570461, 22574217]; 3-isobutyl-1-methyl-7H-xanthine [PMID 28628672]; FR900359 [PMID 37730182]; N(alpha)-methyl-L-tryptophan [PMID 31054353]; aristolochic acid A [PMID 33212167]; benzo[a]pyrene diol epoxide I [PMID 20018196]; bisphenol F [PMID 28628672]; butanal [PMID 26079696]; dexamethasone [PMID 28628672]; doxorubicin [PMID 29803840]; indometacin [PMID 28628672]; pomalidomide [PMID 30067223]; succimer [PMID 26378955]; sunitinib [PMID 31533062]; trichostatin A [PMID 28542535]; valproic acid [PMID 25979313].